# Immune_response
Type: phenotype
Organism: Homo sapiens
Identifier: SIGNOR-PH17

Targets:
Immune_response (phenotype) up-regulates ARDS (phenotype) (indirect). PMID 32446778